EIF2S3B: pathway-derived functional interactions
Reactome functional interaction network. Organism: Homo sapiens.

EIF2S3B is acted on by [activation, predicted] EIF5.
EIF2S3B is acted on by [activation] EIF1AX, EIF2AK2, EIF2AK3, EIF2AK4, NPY4R2.
EIF2S3B is functionally linked, without direction, to [same complex, shared input] AAG1, EIF3A, EIF4A1, EIF4E.
EIF2S3B is functionally linked, without direction, to [same complex] EIF2S1, EIF2S2.
EIF2S3B is functionally linked, without direction, to [same reaction] EIF1, MAPK3.